Organism: Homo sapiens

Steps in order:

Reaction 1: Formation of eEF1B complex
At the beginning of this reaction, 1 molecule of 'eEF1B alpha', 1 molecule of 'eEF1B gamma', and 1 molecule of 'eEF1B beta' are present. At the end of this reaction, 1 molecule of 'eEF1B complex' is present.
This reaction takes place in the 'cytosol' (Veremieva et al. 2011).
Reaction: EEF1G + EEF1B2 + EEF1D => eEF1B complex
Compartment: cytosol
Where:
  eEF1B complex = complex of EEF1G, EEF1B2, EEF1D
References, PMID: 20964681
Followed by: step 2

Reaction 2: Regeneration of eEF1A:GTP by eEF1B activity
The eEF1B complex binds to eEF1A and regulates its activity by catalyzing the release of GDP. Subsequently, GTP is able to bind eEF1A allowing the formation of the ternary complex (eEF1A-GTP-aa-tRNA).In metazoans eEF1 protein family is composed of four subunits: eEF1A and eEF1B alpha, beta, and gamma (formerly EF-1alpha, EF-1beta, EF-1delta, and EF-1gamma, respectively). Both eEF1B alpha and eEF1B beta function as nucleotide exchange proteins. eEF1B gamma associates with eEF1B alpha and stimulates its exchange activity.
This process is illustrated below with a GTP molecule in white and eEF1A protein in yellow.The three subunits of eEF1B are also shown.
Reaction: GTP + eEF1A:GDP + eEF1B complex => eEF1A:GTP + eEF1B:GDP exchange complex
Compartment: cytosol
Enzyme or catalyst: eEF1B complex, guanyl-nucleotide exchange factor activity
Where:
  eEF1A:GDP = complex of EEF1A1, GDP
  eEF1A:GTP = complex of GTP, EEF1A1
  eEF1B:GDP exchange complex = complex of GDP, eEF1B complex
References, PMID: 3276514, 2207149, 10368288
Follows, from another pathway: Hydrolysis of eEF1A:GTP
Followed by: step 4

Reaction 3: eEF1A complexes with GTP
The cycle of elongation starts with an empty ribosomal A-site and the peptidyl-tRNA in the P-site. eEF1A is activated by GTP binding and allows for the subsequent binding of aminoacyl-tRNA (aa-tRNA).This process is illustrated below with a GTP molecule in white and eEF1A protein in yellow.
Reaction: GTP + EEF1A1 => eEF1A:GTP
Compartment: cytosol
Enzyme or catalyst: EEF1A1-like proteins, guanyl nucleotide binding
Where:
  EEF1A1-like proteins = any of EEF1A1, EEF1A1P5, EEF1A2
Followed by: step 4

Reaction 4: eEF1A:GTP:aminoacyl tRNA ternary complex formation
The binding of eEF1A:GTP to aminoacyl tRNA (aa-tRNA) results in the formation of a ternary complex (eEF1A:GTP:aa-tRNA). Human eEF1A and rabbit eEF1A are 100% identical, and prokaryotic homologue of eEF1A (EF-Tu) shows 59% identity in the GTP-binding domain.This process is illustrated below with: a GTP molecule in white and eEF1A protein in yellow.
Reaction: Aminoacyl-tRNA + eEF1A:GTP => eEF1A:GTP:aminoacyl-tRNA complex
Compartment: cytosol
Where:
  Aminoacyl-tRNA = any of Ala-tRNA(Ala), Arg-tRNA(Arg), Asn-tRNA(Asn), Asp-tRNA(Asp), Cys-tRNA(Cys), Gln-tRNA(Gln), Glu-tRNA(Glu), Gly-tRNA(Gly), His-tRNA(His), Ile-tRNA(Ile), Leu-tRNA(Leu), Lys-tRNA(Lys), Met-tRNA(Met), Phe-tRNA(Phe), Pro-tRNA(Pro), Ser-tRNA(Ser), Thr-tRNA(Thr), Trp-tRNA(Trp), Tyr-tRNA(Tyr), Val-tRNA(Val)
  eEF1A:GTP:aminoacyl-tRNA complex = complex of Aminoacyl-tRNA, eEF1A:GTP
References, PMID: 2207148
Leads on, in another pathway, to: Aminoacyl-tRNA binds to the ribosome at the A-site

Participating genes (sub-pathways included) (99): EEF1A1, EEF1A1P5, EEF1A2, EEF1B2, EEF1D, EEF1G, EEF2, FAU, J01866, M11167, RPL10, RPL10A, RPL10L, RPL11, RPL12, RPL13, RPL13A, RPL14, RPL15, RPL17, RPL18, RPL18A, RPL19, RPL21, RPL22, RPL22L1, RPL23, RPL23A, RPL24, RPL26, RPL26L1, RPL27, RPL27A, RPL28, RPL29, RPL3, RPL30, RPL31, RPL32, RPL34, RPL35, RPL35A, RPL36, RPL36A, RPL36AL, RPL37, RPL37A, RPL38, RPL39, RPL39L, RPL3L, RPL4, RPL41, RPL5, RPL6, RPL7, RPL7A, RPL8, RPL9, RPLP0, RPLP1, RPLP2, RPS10, RPS11, RPS12, RPS13, RPS14, RPS15, RPS15A, RPS16, RPS17, RPS18, RPS19, RPS2, RPS20, RPS21, RPS23, RPS24, RPS25, RPS26, RPS27, RPS27A, RPS27L, RPS28, RPS29, RPS3, RPS3A, RPS4X, RPS4Y1, RPS4Y2, RPS5, RPS6, RPS7, RPS8, RPS9, RPSA, UBA52, V00589, X03205

These steps make up the pathway: Eukaryotic Translation Elongation
Reactome R-HSA-156842; GO: translational elongation (GO:0006414)

Part of: Translation
Sub-pathways:
- Peptide chain elongation

The translation elongation cycle adds one amino acid at a time to a growing polypeptide according to the sequence of codons found in the mRNA. The next available codon on the mRNA is exposed in the aminoacyl-tRNA (aa-tRNA) binding site (A site) on the 30S subunit.
A: Ternary complexes of aa -tRNA:eEF1A:GTP enter the ribosome and enable the anticodon of the tRNA to make a codon/anticodon interaction with the A-site codon of the mRNA. B: Upon cognate recognition, the eEF1A:GTP is brought into the GTPase activating center of the ribosome, GTP is hydrolyzed and eEF1A:GDP leaves the ribosome. C: The peptidyl transferase center of ribosome catalyses the formation of a peptide bond between the incoming amino acid and the peptide found in the peptidyl-tRNA binding site (P site). D: In the pre-translocation state of the ribosome, the eEF2:GTP enters the ribosome, physically translocating the peptidyl-tRNA out of the A site to P site and leaves the ribosome eEF2:GDP. This action of eEF2:GTP accounts for the precise movement of the mRNA by 3 nucleotides.Consequently, deacylated tRNA is shifted to the E site. A ribosome associated ATPase activity is proposed to stimulate the release of deacylated tRNA from the E site subsequent to translocation (Elskaya et al., 1991). In this post-translocation state, the ribosome is now ready to receive a new ternary complex.
This process is illustrated below with: an amino acyl-tRNA with an amino acid, a peptidyl-tRNA with a growing peptide, a deacylated tRNA with an -OH, and a ribosome with A,P and E sites to accommodate these three forms of tRNA.
References, PMID: 15189156, 9265629